Organism: Homo sapiens

Complexes listed under this subunit:
1. [this subunit], XKR8 [PDB; PDB:7dce, PDB:8xej]
2. [this subunit] x4 [PDB; PDB:5x0t, PDB:3qqn, PDB:3i85, PDB:3b5h, PDB:3i84, PDB:7xy8, PDB:3qr2]
3. SLC16A1_complex: [this subunit], SLC16A1 [CellPhoneDB, PDB; PDB:6lz0, PDB:6lyy, PDB:7da5, PDB:7cko, PDB:7ckr]
4. HT_DM_Cluster125: GSTZ1, TMOD1, LMOD1, [this subunit], LMOD3, LMOD2, EMB, TMOD3, TMOD4, TMOD2, NPTN [Compleat; PMID 22036573]

Subunit: BSG